One subsystem of iYali, a genome-scale metabolic model of Yarrowia lipolytica: 2 reactions and 2 genes.

1. choline phosphate cytididyltransferase, EC 2.7.7.15
   choline phosphate + CTP + H+ => CDP-choline + diphosphate  (cytoplasm)
   Genes: YALI0D18271g
   Note: Reaction included due to orthology and bidirectional BLAST with S. cerevisiae gene, added by getModelFromHomology

2. phosphoethanolamine cytidyltransferase, EC 2.7.7.14
   CTP + H+ + O-phosphoethanolamine => CDP-ethanolamine + diphosphate  (cytoplasm)
   Genes: YALI0C06303g
   Note: Reaction included due to orthology with S. cerevisiae gene, added by getModelFromHomology

Genes: YALI0D18271g, YALI0C06303g

Subsystem: Phosphonate and phosphinate metabolism